Text mining of the figure suggests these Homo sapiens genes: SMAD3, SMAD2, SMAD4, TGFBR1
Text mining of the figure suggests these Mus musculus genes: Tgfbr2, Smad3, Smad2, Smad4, Tgfbr1

Caption: Trichocarboline A (1) suppressed the phosphorylation of Smad2/3 in TGF-β/Smad signaling. Trichocarboline A (1) was a TGF-β/Smad signaling inhibitor, making it a promising lead compound for the development of agents to treat pulmonary fibrosis disease.
Paper: β-Carboline Alkaloids From the Deep-Sea Fungus Trichoderma sp. MCCC 3A01244 as a New Type of Anti-pulmonary Fibrosis Agent That Inhibits TGF-β/Smad Signaling Pathway. Meng-Jiao Hao, et al. Front Microbiol. 2022;13:947226. PMC9366743, F6
Pathway figure: Beta-Carboline Alkaloids From the Deep-Sea Fungus Trichoderma sp. MCCC 3A01244 as a New Type of Anti-pulmonary Fibrosis Agent That Inhibits TGFB/Smad Signaling Pathway
